Pathway figure: Schematic summary
Paper: Artesunate promotes the proliferation of neural stem/progenitor cells and alleviates Ischemia-reperfusion Injury through PI3K/Akt/FOXO-3a/p27kip1 signaling pathway. Kaiyuan Zhang, et al. Aging (Albany NY). 2020 May 15;12(9):8029-8048. PMC7244066, F7

Caption: Schematic summary. ART is able to promote the proliferation of NSPCs after ischemic injury both in vivo and in vitro, through the AKT/FOXO-3a/p27Kip1 pathway, thus improve the ischemic penumbra and reduce infarct volume, further promoting functional reconstruction.
